Ribosomal-protein-alanine acetyltransferase (rimI, PA4678); also called Acetylating enzyme for N-terminal of ribosomal protein S18

Organism: Pseudomonas aeruginosa PAO1
Location: Cytoplasm
General function: Involved in N-acetyltransferase activity
Specific function: This enzyme acetylates the N-terminal alanine of ribosomal protein S18

Reactions
Acetyl-CoA + Ribosomal-protein L-alanine <=> Coenzyme A + Ribosomal-protein N-acetyl-L-alanine

Metabolites
Acetyl-CoA

Gene Ontology
Function: acetyltransferase activity; acyltransferase activity; catalytic activity; N-acetyltransferase activity; transferase activity; transferase activity, transferring acyl groups; transferase activity, transferring acyl groups other than amino-acyl groups
Process: macromolecule metabolic process; macromolecule modification; metabolic process; N-terminal protein amino acid acetylation; protein amino acid acetylation; protein amino acid acylation; protein modification process